Organism: Pseudomonas aeruginosa PAO1
Location: Cytoplasmic
Specific function: ATP binding

Protein: conserved hypothetical protein (PA4465); also called yhbJ